Succimer (part 4 of 6)
Mus musculus, Comparative Toxicogenomics Database, MeSH D004113

- [Succimer binds to Magnetite Nanoparticles] which results in increased expression of MICALL2 mRNA (PMID 21641980)
- [Succimer co-treated with Magnetite Nanoparticles] affects the expression of MICALL2 mRNA (PMID 26378955)
- [Succimer co-treated with Magnetite Nanoparticles] results in increased expression of MID1 mRNA (PMID 26378955)
- [Succimer binds to Magnetite Nanoparticles] which results in decreased expression of MINDY2 mRNA (PMID 21641980)
- [Succimer binds to Magnetite Nanoparticles] which results in decreased expression of MIR17HG mRNA (PMID 21641980)
- [Succimer binds to Magnetite Nanoparticles] which results in decreased expression of MIX23 mRNA (PMID 21641980)
- [Succimer binds to Magnetite Nanoparticles] which results in decreased expression of MKI67 mRNA (PMID 21641980)
- [Succimer binds to Magnetite Nanoparticles] which results in decreased expression of MLLT10 mRNA (PMID 21641980)
- [Succimer co-treated with Magnetite Nanoparticles] results in decreased expression of MLLT10 mRNA (PMID 26378955)
- [Succimer binds to Magnetite Nanoparticles] which results in increased expression of MMP10 mRNA (PMID 21641980)
- [Succimer co-treated with Magnetite Nanoparticles] results in increased expression of MMP10 mRNA (PMID 26378955)
- [Succimer co-treated with Magnetite Nanoparticles] results in increased expression of MMP11 mRNA (PMID 26378955)
- [Succimer binds to Magnetite Nanoparticles] which results in increased expression of MMP12 mRNA (PMID 21641980)
- [Succimer co-treated with Magnetite Nanoparticles] results in increased expression of MMP12 mRNA (PMID 26378955)
- [Succimer binds to Magnetite Nanoparticles] which results in increased expression of MMP9 mRNA (PMID 21641980)
- [Succimer co-treated with Magnetite Nanoparticles] results in increased expression of MMP9 mRNA (PMID 26378955)
- [Succimer binds to Magnetite Nanoparticles] which results in increased expression of MNDA mRNA (PMID 21641980)
- [Succimer binds to Magnetite Nanoparticles] which results in increased expression of MOCOS mRNA (PMID 21641980)
- [Succimer binds to Magnetite Nanoparticles] which results in decreased expression of MOSPD2 mRNA (PMID 21641980)
- [Succimer binds to Magnetite Nanoparticles] which results in increased expression of MOV10 mRNA (PMID 21641980)
- [Succimer binds to Magnetite Nanoparticles] which results in decreased expression of MRPL50 mRNA (PMID 21641980)
- [Succimer binds to Magnetite Nanoparticles] which results in decreased expression of MRPS6 mRNA (PMID 21641980)
- [Succimer binds to Magnetite Nanoparticles] which results in decreased expression of MS4A6B mRNA (PMID 21641980)
- [Succimer binds to Magnetite Nanoparticles] which results in increased expression of MSGN1 mRNA (PMID 21641980)
- [Succimer binds to Magnetite Nanoparticles] which results in decreased expression of MSH2 mRNA (PMID 21641980)
- [Succimer binds to Magnetite Nanoparticles] which results in increased expression of MSH5 mRNA (PMID 21641980)
- [Succimer binds to Magnetite Nanoparticles] which results in decreased expression of MT1 mRNA (PMID 21641980)
- [Succimer co-treated with Magnetite Nanoparticles] results in decreased expression of MT1 mRNA (PMID 26378955)
- [Succimer co-treated with Magnetite Nanoparticles] results in increased expression of MT1 mRNA (PMID 26378955)
- [Succimer co-treated with Magnetite Nanoparticles] results in decreased expression of MTF2 mRNA (PMID 26378955)
- [Succimer binds to Magnetite Nanoparticles] which results in decreased expression of MTREX mRNA (PMID 21641980)
- [Succimer binds to Magnetite Nanoparticles] which results in decreased expression of MTSS1 mRNA (PMID 21641980)
- [Succimer binds to Magnetite Nanoparticles] which results in decreased expression of MTX3 mRNA (PMID 21641980)
- [Succimer binds to Magnetite Nanoparticles] which results in increased expression of MUC20 mRNA (PMID 21641980)
- [Succimer binds to Magnetite Nanoparticles] which results in increased expression of MUSTN1 mRNA (PMID 21641980)
- [Succimer binds to Magnetite Nanoparticles] which results in decreased expression of MVD mRNA (PMID 21641980)
- [Succimer binds to Magnetite Nanoparticles] which results in decreased expression of MXD4 mRNA (PMID 21641980)
- [Succimer binds to Magnetite Nanoparticles] which results in increased expression of MYC mRNA (PMID 21641980)
- [Succimer co-treated with Magnetite Nanoparticles] affects the expression of MYC mRNA (PMID 26378955)
- [Succimer binds to Magnetite Nanoparticles] which results in increased expression of MYH14 mRNA (PMID 21641980)
- [Succimer co-treated with Magnetite Nanoparticles] results in increased expression of MYLK mRNA (PMID 26378955)
- [Succimer binds to Magnetite Nanoparticles] which results in decreased expression of N4BP2 mRNA (PMID 21641980)
- [Succimer binds to Magnetite Nanoparticles] which results in decreased expression of N4BP2L1 mRNA (PMID 21641980)
- [Succimer binds to Magnetite Nanoparticles] which results in decreased expression of NAA50 mRNA (PMID 21641980)
- [Succimer binds to Magnetite Nanoparticles] which results in increased expression of NABP1 mRNA (PMID 21641980)
- [Succimer binds to Magnetite Nanoparticles] which results in decreased expression of NAV1 mRNA (PMID 21641980)
- [Succimer binds to Magnetite Nanoparticles] which results in decreased expression of NAV2 mRNA (PMID 21641980)
- [Succimer binds to Magnetite Nanoparticles] which results in decreased expression of NBEAL1 mRNA (PMID 21641980)
- [Succimer binds to Magnetite Nanoparticles] which results in decreased expression of NCAPG2 mRNA (PMID 21641980)
- [Succimer co-treated with Magnetite Nanoparticles] results in decreased expression of NCF1 mRNA (PMID 26378955)
- [Succimer binds to Magnetite Nanoparticles] which results in increased expression of NCKAP1 mRNA (PMID 21641980)
- [Succimer binds to Magnetite Nanoparticles] which results in decreased expression of NCL mRNA (PMID 21641980)
- [Succimer binds to Magnetite Nanoparticles] which results in decreased expression of NCOA2 mRNA (PMID 21641980)
- [Succimer binds to Magnetite Nanoparticles] which results in decreased expression of NDC1 mRNA (PMID 21641980)
- [Succimer binds to Magnetite Nanoparticles] which results in decreased expression of NDRG1 mRNA (PMID 21641980)
- [Succimer binds to Magnetite Nanoparticles] which results in decreased expression of NDRG2 mRNA (PMID 21641980)
- [Succimer binds to Magnetite Nanoparticles] which results in decreased expression of NDUFA10 mRNA (PMID 21641980)
- [Succimer binds to Magnetite Nanoparticles] which results in decreased expression of NDUFAB1 mRNA (PMID 21641980)
- [Succimer binds to Magnetite Nanoparticles] which results in decreased expression of NEAT1 mRNA (PMID 21641980)
- [Succimer binds to Magnetite Nanoparticles] which results in increased expression of NECTIN2 mRNA (PMID 21641980)
- [Succimer binds to Magnetite Nanoparticles] which results in decreased expression of NECTIN3 mRNA (PMID 21641980)
- [Succimer binds to Magnetite Nanoparticles] which results in decreased expression of NEMF mRNA (PMID 21641980)
- [Succimer binds to Magnetite Nanoparticles] which results in decreased expression of NFAT5 mRNA (PMID 21641980)
- [Succimer binds to Magnetite Nanoparticles] which results in decreased expression of NFATC3 mRNA (PMID 21641980)
- [Succimer binds to Magnetite Nanoparticles] which results in decreased expression of NFE2L2 mRNA (PMID 21641980)
- [Succimer co-treated with Magnetite Nanoparticles] results in decreased expression of NFE2L2 mRNA (PMID 26378955)
- [Succimer binds to Magnetite Nanoparticles] which results in decreased expression of NFIX mRNA (PMID 21641980)
- [Succimer binds to Magnetite Nanoparticles] which results in increased expression of NFKB1 mRNA (PMID 21641980)
- [Succimer co-treated with Magnetite Nanoparticles] results in increased expression of NFKB1 mRNA (PMID 26378955)
- [Succimer binds to Magnetite Nanoparticles] which results in increased expression of NFKB2 mRNA (PMID 21641980)
- [Succimer binds to Magnetite Nanoparticles] which results in increased expression of NFKBIA mRNA (PMID 21641980)
- [Succimer binds to Magnetite Nanoparticles] which results in increased expression of NFKBIE mRNA (PMID 21641980)
- [Succimer binds to Magnetite Nanoparticles] which results in increased expression of NFKBIZ mRNA (PMID 21641980)
- [Succimer binds to Magnetite Nanoparticles] which results in increased expression of NINJ1 mRNA (PMID 21641980)
- [Succimer co-treated with Magnetite Nanoparticles] results in decreased expression of NKD1 mRNA (PMID 26378955)
- [Succimer binds to Magnetite Nanoparticles] which results in decreased expression of NKTR mRNA (PMID 21641980)
- [Succimer co-treated with Magnetite Nanoparticles] results in decreased expression of NLK mRNA (PMID 26378955)
- [Succimer co-treated with Magnetite Nanoparticles] results in increased expression of NLN mRNA (PMID 26378955)
- [Succimer binds to Magnetite Nanoparticles] which results in decreased expression of NLRP10 mRNA (PMID 21641980)
- [Succimer binds to Magnetite Nanoparticles] which results in increased expression of NLRP3 mRNA (PMID 21641980)
- [Succimer co-treated with Magnetite Nanoparticles] results in increased expression of NLRP3 mRNA (PMID 26378955)
- [Succimer co-treated with Magnetite Nanoparticles] results in decreased expression of NPTX1 mRNA (PMID 26378955)
- [Succimer binds to Magnetite Nanoparticles] which results in increased expression of NPY mRNA (PMID 21641980)
- [Succimer binds to Magnetite Nanoparticles] which results in decreased expression of NR2C2 mRNA (PMID 21641980)
- [Succimer co-treated with Magnetite Nanoparticles] affects the expression of NR2C2 mRNA (PMID 26378955)
- [Succimer co-treated with Magnetite Nanoparticles] results in decreased expression of NR2F2 mRNA (PMID 26378955)
- [Succimer binds to Magnetite Nanoparticles] which results in decreased expression of NR3C1 mRNA (PMID 21641980)
- [Succimer co-treated with Magnetite Nanoparticles] results in decreased expression of NR3C1 mRNA (PMID 26378955)
- [Succimer co-treated with Magnetite Nanoparticles] results in increased expression of NR5A2 mRNA (PMID 26378955)
- [Succimer binds to Magnetite Nanoparticles] which results in decreased expression of NRIP1 mRNA (PMID 21641980)
- [Succimer binds to Magnetite Nanoparticles] which results in decreased expression of NRP1 mRNA (PMID 21641980)
- [Succimer co-treated with Magnetite Nanoparticles] results in decreased expression of NRP1 mRNA (PMID 26378955)
- [Succimer co-treated with Magnetite Nanoparticles] results in increased expression of NRP2 mRNA (PMID 26378955)
- [Succimer co-treated with Magnetite Nanoparticles] results in increased expression of NSD1 mRNA (PMID 26378955)
- [Succimer co-treated with Magnetite Nanoparticles] results in increased expression of NUAK2 mRNA (PMID 26378955)
- [Succimer binds to Magnetite Nanoparticles] which results in decreased expression of NUDT5 mRNA (PMID 21641980)
- [Succimer co-treated with Magnetite Nanoparticles] results in decreased expression of NUDT5 mRNA (PMID 26378955)
- [Succimer binds to Magnetite Nanoparticles] which results in decreased expression of NUPR1 mRNA (PMID 21641980)
- [Succimer binds to Magnetite Nanoparticles] which results in increased expression of OAS1A mRNA (PMID 21641980)
- [Succimer binds to Magnetite Nanoparticles] which results in increased expression of OAS2 mRNA (PMID 21641980)
- [Succimer co-treated with Magnetite Nanoparticles] results in increased expression of OAS2 mRNA (PMID 26378955)
- [Succimer binds to Magnetite Nanoparticles] which results in increased expression of OAS3 mRNA (PMID 21641980)
- [Succimer co-treated with Magnetite Nanoparticles] results in increased expression of OAS3 mRNA (PMID 26378955)
- [Succimer binds to Magnetite Nanoparticles] which results in increased expression of OASL1 mRNA (PMID 21641980)
- [Succimer co-treated with Magnetite Nanoparticles] results in increased expression of OASL2 mRNA (PMID 26378955)
- [Succimer binds to Magnetite Nanoparticles] which results in increased expression of OCSTAMP mRNA (PMID 21641980)
- [Succimer binds to Magnetite Nanoparticles] which results in increased expression of ODC1 mRNA (PMID 21641980)
- [Succimer binds to Magnetite Nanoparticles] which results in decreased expression of OGFRL1 mRNA (PMID 21641980)
- [Succimer binds to Magnetite Nanoparticles] which results in increased expression of OIT3 mRNA (PMID 21641980)
- [Succimer binds to Magnetite Nanoparticles] which results in decreased expression of ORC3 mRNA (PMID 21641980)
- [Succimer binds to Magnetite Nanoparticles] which results in increased expression of OSGIN2 mRNA (PMID 21641980)
- [Succimer co-treated with Magnetite Nanoparticles] results in decreased expression of OTUD4 mRNA (PMID 26378955)
- [Succimer co-treated with Magnetite Nanoparticles] results in increased expression of OVOL2 mRNA (PMID 26378955)
- [Succimer binds to Magnetite Nanoparticles] which results in increased expression of PACRG mRNA (PMID 21641980)
- [Succimer binds to Magnetite Nanoparticles] which results in increased expression of PADI2 mRNA (PMID 21641980)
- [Succimer binds to Magnetite Nanoparticles] which results in decreased expression of PAFAH1B1 mRNA (PMID 21641980)
- [Succimer binds to Magnetite Nanoparticles] which results in decreased expression of PALD1 mRNA (PMID 21641980)
- [Succimer binds to Magnetite Nanoparticles] which results in decreased expression of PALS2 mRNA (PMID 21641980)
- [Succimer binds to Magnetite Nanoparticles] which results in decreased expression of PANK1 mRNA (PMID 21641980)
- [Succimer binds to Magnetite Nanoparticles] which results in increased expression of PARP3 mRNA (PMID 21641980)
- [Succimer co-treated with Magnetite Nanoparticles] results in decreased expression of PATZ1 mRNA (PMID 26378955)
- [Succimer binds to Magnetite Nanoparticles] which results in decreased expression of PCM1 mRNA (PMID 21641980)
- [Succimer binds to Magnetite Nanoparticles] which results in decreased expression of PCMTD1 mRNA (PMID 21641980)
- [Succimer binds to Magnetite Nanoparticles] which results in increased expression of PDCD1 mRNA (PMID 21641980)
- [Succimer binds to Magnetite Nanoparticles] which results in decreased expression of PDCD4 mRNA (PMID 21641980)
- [Succimer binds to Magnetite Nanoparticles] which results in decreased expression of PDCD6IP mRNA (PMID 21641980)
- [Succimer binds to Magnetite Nanoparticles] which results in increased expression of PDE4B mRNA (PMID 21641980)
- [Succimer co-treated with Magnetite Nanoparticles] results in increased expression of PDE4B mRNA (PMID 26378955)
- [Succimer binds to Magnetite Nanoparticles] which results in decreased expression of PDE4DIP mRNA (PMID 21641980)
- [Succimer co-treated with Magnetite Nanoparticles] results in decreased expression of PDE4DIP mRNA (PMID 26378955)
- [Succimer co-treated with Magnetite Nanoparticles] results in increased expression of PDE7A mRNA (PMID 26378955)
- [Succimer co-treated with Magnetite Nanoparticles] results in increased expression of PDE8B mRNA (PMID 26378955)
- [Succimer co-treated with Magnetite Nanoparticles] results in increased expression of PDLIM5 mRNA (PMID 26378955)
- [Succimer co-treated with Magnetite Nanoparticles] results in increased expression of PDLIM7 mRNA (PMID 26378955)
- [Succimer binds to Magnetite Nanoparticles] which results in increased expression of PDPN mRNA (PMID 21641980)
- [Succimer co-treated with Magnetite Nanoparticles] results in increased expression of PDSS1 mRNA (PMID 26378955)
- [Succimer co-treated with Magnetite Nanoparticles] results in increased expression of PF4 mRNA (PMID 26378955)
- [Succimer co-treated with Magnetite Nanoparticles] results in decreased expression of PGGT1B mRNA (PMID 26378955)
- [Succimer binds to Magnetite Nanoparticles] which results in decreased expression of PGM2L1 mRNA (PMID 21641980)
- [Succimer binds to Magnetite Nanoparticles] which results in increased expression of PGM5 mRNA (PMID 21641980)
- [Succimer binds to Magnetite Nanoparticles] which results in decreased expression of PHB2 mRNA (PMID 21641980)
- [Succimer binds to Magnetite Nanoparticles] which results in decreased expression of PHC3 mRNA (PMID 21641980)
- [Succimer co-treated with Magnetite Nanoparticles] results in decreased expression of PHC3 mRNA (PMID 26378955)
- [Succimer co-treated with Magnetite Nanoparticles] results in increased expression of PHF20L1 mRNA (PMID 26378955)
- [Succimer binds to Magnetite Nanoparticles] which results in decreased expression of PHF3 mRNA (PMID 21641980)
- [Succimer co-treated with Magnetite Nanoparticles] results in increased expression of PHF3 mRNA (PMID 26378955)
- [Succimer binds to Magnetite Nanoparticles] which results in decreased expression of PHF6 mRNA (PMID 21641980)
- [Succimer co-treated with Magnetite Nanoparticles] results in decreased expression of PHF6 mRNA (PMID 26378955)
- [Succimer binds to Magnetite Nanoparticles] which results in decreased expression of PHIP mRNA (PMID 21641980)
- [Succimer binds to Magnetite Nanoparticles] which results in increased expression of PHLDA1 mRNA (PMID 21641980)
- [Succimer binds to Magnetite Nanoparticles] which results in decreased expression of PIAS2 mRNA (PMID 21641980)
- [Succimer co-treated with Magnetite Nanoparticles] results in decreased expression of PIAS2 mRNA (PMID 26378955)
- [Succimer binds to Magnetite Nanoparticles] which results in increased expression of PIEZO2 mRNA (PMID 21641980)
- [Succimer binds to Magnetite Nanoparticles] which results in decreased expression of PIK3CA mRNA (PMID 21641980)
- [Succimer binds to Magnetite Nanoparticles] which results in decreased expression of PIK3R1 mRNA (PMID 21641980)
- [Succimer binds to Magnetite Nanoparticles] which results in increased expression of PILRA mRNA (PMID 21641980)
- [Succimer binds to Magnetite Nanoparticles] which results in increased expression of PIM1 mRNA (PMID 21641980)
- [Succimer binds to Magnetite Nanoparticles] which results in decreased expression of PIP4K2A mRNA (PMID 21641980)
- [Succimer binds to Magnetite Nanoparticles] which results in increased expression of PIP5K1B mRNA (PMID 21641980)
- [Succimer binds to Magnetite Nanoparticles] which results in decreased expression of PIRA2 mRNA (PMID 21641980)
- [Succimer binds to Magnetite Nanoparticles] which results in increased expression of PIRA2 mRNA (PMID 21641980)
- [Succimer binds to Magnetite Nanoparticles] which results in increased expression of PIRA6 mRNA (PMID 21641980)
- [Succimer co-treated with Magnetite Nanoparticles] results in increased expression of PITPNM1 mRNA (PMID 26378955)
- [Succimer binds to Magnetite Nanoparticles] which results in decreased expression of PJA2 mRNA (PMID 21641980)
- [Succimer co-treated with Magnetite Nanoparticles] results in decreased expression of PJA2 mRNA (PMID 26378955)
- [Succimer binds to Magnetite Nanoparticles] which results in decreased expression of PKD2 mRNA (PMID 21641980)
- [Succimer co-treated with Magnetite Nanoparticles] results in decreased expression of PKD2 mRNA (PMID 26378955)
- [Succimer co-treated with Magnetite Nanoparticles] results in decreased expression of PKLR mRNA (PMID 26378955)
- [Succimer binds to Magnetite Nanoparticles] which results in increased expression of PLAGL2 mRNA (PMID 21641980)
- [Succimer co-treated with Magnetite Nanoparticles] results in increased expression of PLAGL2 mRNA (PMID 26378955)
- [Succimer binds to Magnetite Nanoparticles] which results in increased expression of PLAU mRNA (PMID 21641980)
- [Succimer binds to Magnetite Nanoparticles] which results in increased expression of PLAUR mRNA (PMID 21641980)
- [Succimer binds to Magnetite Nanoparticles] which results in decreased expression of PLCB4 mRNA (PMID 21641980)
- [Succimer binds to Magnetite Nanoparticles] which results in increased expression of PLD3 mRNA (PMID 21641980)
- [Succimer binds to Magnetite Nanoparticles] which results in increased expression of PLK2 mRNA (PMID 21641980)
- [Succimer binds to Magnetite Nanoparticles] which results in decreased expression of PLK4 mRNA (PMID 21641980)
- [Succimer binds to Magnetite Nanoparticles] which results in increased expression of PLPP3 mRNA (PMID 21641980)
- [Succimer co-treated with Magnetite Nanoparticles] results in increased expression of PLSCR2 mRNA (PMID 26378955)
- [Succimer binds to Magnetite Nanoparticles] which results in decreased expression of PLXDC1 mRNA (PMID 21641980)
- [Succimer binds to Magnetite Nanoparticles] which results in decreased expression of PMEPA1 mRNA (PMID 21641980)
- [Succimer binds to Magnetite Nanoparticles] which results in decreased expression of PMS1 mRNA (PMID 21641980)
- [Succimer binds to Magnetite Nanoparticles] which results in decreased expression of PNISR mRNA (PMID 21641980)
- [Succimer binds to Magnetite Nanoparticles] which results in decreased expression of PNN mRNA (PMID 21641980)
- [Succimer co-treated with Magnetite Nanoparticles] results in decreased expression of PNPLA6 mRNA (PMID 26378955)
- [Succimer binds to Magnetite Nanoparticles] which results in decreased expression of POFUT4 mRNA (PMID 21641980)
- [Succimer binds to Magnetite Nanoparticles] which results in decreased expression of POGLUT3 mRNA (PMID 21641980)
- [Succimer binds to Magnetite Nanoparticles] which results in decreased expression of POLA1 mRNA (PMID 21641980)
- [Succimer co-treated with Magnetite Nanoparticles] results in decreased expression of POLA1 mRNA (PMID 26378955)
- [Succimer co-treated with Magnetite Nanoparticles] results in decreased expression of POLR1A mRNA (PMID 26378955)
- [Succimer binds to Magnetite Nanoparticles] which results in increased expression of POU2F2 mRNA (PMID 21641980)
- [Succimer co-treated with Magnetite Nanoparticles] results in decreased expression of PPARG mRNA (PMID 26378955)
- [Succimer binds to Magnetite Nanoparticles] which results in increased expression of PPFIA3 mRNA (PMID 21641980)
- [Succimer binds to Magnetite Nanoparticles] which results in increased expression of PPFIBP2 mRNA (PMID 21641980)
- [Succimer binds to Magnetite Nanoparticles] which results in decreased expression of PPWD1 mRNA (PMID 21641980)
- [Succimer binds to Magnetite Nanoparticles] which results in decreased expression of PRAM1 mRNA (PMID 21641980)
- [Succimer co-treated with Magnetite Nanoparticles] results in increased expression of PRKAA2 mRNA (PMID 26378955)
- [Succimer co-treated with Magnetite Nanoparticles] results in decreased expression of PRKAR2B mRNA (PMID 26378955)
- [Succimer binds to Magnetite Nanoparticles] which results in increased expression of PROCR mRNA (PMID 21641980)
- [Succimer binds to Magnetite Nanoparticles] which results in decreased expression of PRPF38B mRNA (PMID 21641980)
- [Succimer binds to Magnetite Nanoparticles] which results in decreased expression of PRPF39 mRNA (PMID 21641980)
- [Succimer binds to Magnetite Nanoparticles] which results in decreased expression of PRPF40A mRNA (PMID 21641980)
- [Succimer binds to Magnetite Nanoparticles] which results in decreased expression of PRPF4B mRNA (PMID 21641980)
- [Succimer binds to Magnetite Nanoparticles] which results in decreased expression of PRRC1 mRNA (PMID 21641980)
- [Succimer binds to Magnetite Nanoparticles] which results in increased expression of PRRG4 mRNA (PMID 21641980)
- [Succimer binds to Magnetite Nanoparticles] which results in increased expression of PRRT1 mRNA (PMID 21641980)
- [Succimer binds to Magnetite Nanoparticles] which results in increased expression of PRSS50 mRNA (PMID 21641980)
- [Succimer binds to Magnetite Nanoparticles] which results in decreased expression of PSMA1 mRNA (PMID 21641980)
- [Succimer binds to Magnetite Nanoparticles] which results in increased expression of PTCH2 mRNA (PMID 21641980)
- [Succimer binds to Magnetite Nanoparticles] which results in increased expression of PTGIR mRNA (PMID 21641980)
- [Succimer binds to Magnetite Nanoparticles] which results in decreased expression of PTGS1 mRNA (PMID 21641980)
- [Succimer co-treated with Magnetite Nanoparticles] affects the expression of PTGS1 mRNA (PMID 26378955)
- [Succimer binds to Magnetite Nanoparticles] which results in increased expression of PTGS2 mRNA (PMID 21641980)
- [Succimer co-treated with Magnetite Nanoparticles] results in increased expression of PTGS2 mRNA (PMID 26378955)
- [Succimer binds to Magnetite Nanoparticles] which results in increased expression of PTPN14 mRNA (PMID 21641980)
- [Succimer binds to Magnetite Nanoparticles] which results in decreased expression of PTPN2 mRNA (PMID 21641980)
- [Succimer binds to Magnetite Nanoparticles] which results in increased expression of PTPN22 mRNA (PMID 21641980)
- [Succimer binds to Magnetite Nanoparticles] which results in decreased expression of PTPRC mRNA (PMID 21641980)
- [Succimer binds to Magnetite Nanoparticles] which results in decreased expression of PUS3 mRNA (PMID 21641980)
- [Succimer binds to Magnetite Nanoparticles] which results in decreased expression of PXK mRNA (PMID 21641980)
- [Succimer binds to Magnetite Nanoparticles] which results in increased expression of PXMP4 mRNA (PMID 21641980)
- [Succimer co-treated with Magnetite Nanoparticles] results in increased expression of QPCT mRNA (PMID 26378955)
- [Succimer binds to Magnetite Nanoparticles] which results in decreased expression of QSER1 mRNA (PMID 21641980)
- [Succimer binds to Magnetite Nanoparticles] which results in decreased expression of RAB14 mRNA (PMID 21641980)
- [Succimer binds to Magnetite Nanoparticles] which results in decreased expression of RAD18 mRNA (PMID 21641980)
- [Succimer co-treated with Magnetite Nanoparticles] affects the expression of RAD18 mRNA (PMID 26378955)
- [Succimer binds to Magnetite Nanoparticles] which results in decreased expression of RAD54L mRNA (PMID 21641980)
- [Succimer binds to Magnetite Nanoparticles] which results in decreased expression of RASGRP3 mRNA (PMID 21641980)
- [Succimer co-treated with Magnetite Nanoparticles] results in decreased expression of RASGRP3 mRNA (PMID 26378955)
- [Succimer binds to Magnetite Nanoparticles] which results in decreased expression of RASSF1 mRNA (PMID 21641980)
- [Succimer co-treated with Magnetite Nanoparticles] results in decreased expression of RASSF1 mRNA (PMID 26378955)
- [Succimer binds to Magnetite Nanoparticles] which results in decreased expression of RASSF2 mRNA (PMID 21641980)
